THIOHYDROXIMATE-O-SULFATES (cpd28223) in ModelSEED biochemistry

formula CNO4RS2, charge -2; SMILES *C(=S)[N-]OS(=O)(=O)[O-]

Synonyms: a thiohydroximate-O-sulfate; an N-(sulfonatooxy)alkanimidothioic acid

MetaCyc THIOHYDROXIMATE-O-SULFATES

Formed in:
- H2O + Glucosinolates <=> H+ + alpha-D-Glucose + THIOHYDROXIMATE-O-SULFATES (rxn24643, EC 3.2.1.147)
- H2O + Glucosinolates <=> D-Glucose + H+ + THIOHYDROXIMATE-O-SULFATES (rxn41797, EC 3.2.1.147)
Consumed in:
- THIOHYDROXIMATE-O-SULFATES <=> ISOTHIOCYANATES (rxn24644)
- THIOHYDROXIMATE-O-SULFATES <=> Sulfate + S + Nitriles (rxn41191)
- H+ + THIOHYDROXIMATE-O-SULFATES <=> Sulfate + ISOTHIOCYANATES (rxn43407)